CSE1L: pathway-derived functional interactions
Reactome functional interaction network. Organism: Homo sapiens.

- CSE1L is functionally linked, without direction, to [same reaction] PPP1R13B, TP53, TP53BP2.